Molybdopterin biosynthesis in Salmonella enteritidis PT4 (strain P125109)

Class: Cofactor biosynthesis

Member: GTP 3',8-cyclase, gene moaA (SEN0748), UniProt B5QX73, EC 4.1.99.22
  GTP + AH2 + S-adenosyl-L-methionine = (8S)-3',8-cyclo-7,8-dihydroguanosine 5'-triphosphate + 5'-deoxyadenosine + L-methionine + A + H(+) [RHEA:49576]
  Cofactors: [4Fe-4S] cluster
  Function: Catalyzes the cyclization of GTP to (8S)-3',8-cyclo-7,8-dihydroguanosine 5'-triphosphate.
  Evidence for the pathway: by sequence model
Member: Cyclic pyranopterin monophosphate synthase, gene moaC (SEN0750), UniProt B5QX75, EC 4.6.1.17
  (8S)-3',8-cyclo-7,8-dihydroguanosine 5'-triphosphate = cyclic pyranopterin phosphate + diphosphate [RHEA:49580]
  Function: Catalyzes the conversion of (8S)-3',8-cyclo-7,8-dihydroguanosine 5'-triphosphate to cyclic pyranopterin monophosphate (cPMP).
  Evidence for the pathway: by sequence model
